3-disulfanyl-L-alanine (Homo sapiens): relations recorded in Recon X
The pairs below are inferred automatically from reactions and complexes. Any citations are for those, not for the pair itself.

3-disulfanyl-L-alanine is produced from L-cystine [PMID 15189131].